Kinetic measurements of one enzymatic reaction
Canis familiaris: trans-1,2-dihydrobenzene-1,2-diol dehydrogenase (EC 1.3.1.20), DHDH (Q9TV68). Source: Purification and characterization of dimeric dihydrodiol dehydrogenase from dog liver (PMID 7852295).
  forward direction; tissue liver; rate law Michaelis-Menten; pH 7.5, 25 °C; Vmax/Km(Methyl pyruvate) 0.08833 l g^-1 s^-1, Vmax 5.183e-05 mol s^-1 g^-1, concentration(NADPH) 0.0001 M, Km(Methyl pyruvate) 0.00059 M

Reaction: H+ + NADPH + Methyl pyruvate <-> NADP+ + Methyl lactate (SABIO-RK)